Organism: Homo sapiens
Source: miRTarBase
Content: experimentally tested microRNA to target interactions; genes are those of the organism named

Repressed targets with strong evidence (1):
- SOCS3 (suppressor of cytokine signaling 3): Luciferase reporter assay, Western blotting, qRT-PCR (site AGUGACAAUUUACAGGAAUGUAG); PMID 34873301

microRNA: hsa-miR-181a
